A human signalling or metabolic network element (an asterisk marks a variant)

Definition:
ADRB3 -> GNAS -> ADCY -> cAMP -> PKA -> JMD1A+SWI/SNF+PPARG => UCP1

Steps:
Step 1: ADRB3 activates GNAS.
Step 2: GNAS activates ADCY (ADCY1, ADCY2, ADCY3, ADCY4, ADCY5, ADCY6, ADCY7, ADCY8, ADCY9).
Step 3: ADCY leads to cAMP (3', 5'-Cyclic AMP).
Step 4: cAMP activates PKA (PRKACA, PRKACB, PRKACG).
Step 5: PKA activates JMD1A+SWI/SNF+PPARG ((KDM3A, KDM3B)+(ACTL6B, ARID1B, ACTB, SMARCA2, SMARCA4, SMARCB1, SMARCC1, SMARCC2, SMARCD1, SMARCD2, SMARCD3, SMARCE1, ACTG1, DPF3, DPF1, ARID1A, ACTL6A)+PPARG).
Step 6: JMD1A+SWI/SNF+PPARG induces expression of UCP1.

Metabolites:
- 3',5'-Cyclic AMP (C00575)

Genes:
- ADRB3; adrenoceptor beta 3 (GeneID 155)
- GNAS; GNAS complex locus (GeneID 2778)
- ADCY1; adenylate cyclase 1 (GeneID 107)
- ADCY2; adenylate cyclase 2 (GeneID 108)
- ADCY3; adenylate cyclase 3 (GeneID 109)
- ADCY4; adenylate cyclase 4 (GeneID 196883)
- ADCY5; adenylate cyclase 5 (GeneID 111)
- ADCY6; adenylate cyclase 6 (GeneID 112)
- ADCY7; adenylate cyclase 7 (GeneID 113)
- ADCY8; adenylate cyclase 8 (GeneID 114)
- ADCY9; adenylate cyclase 9 (GeneID 115)
- PRKACA; protein kinase cAMP-activated catalytic subunit alpha (GeneID 5566)
- PRKACB; protein kinase cAMP-activated catalytic subunit beta (GeneID 5567)
- PRKACG; protein kinase cAMP-activated catalytic subunit gamma (GeneID 5568)
- KDM3A; lysine demethylase 3A (GeneID 55818)
- KDM3B; lysine demethylase 3B (GeneID 51780)
- ACTL6B; actin like 6B (GeneID 51412)
- ARID1B; AT-rich interaction domain 1B (GeneID 57492)
- ACTB; actin beta (GeneID 60)
- SMARCA2; SWI/SNF related, matrix associated, actin dependent regulator of chromatin, subfamily a, member 2 (GeneID 6595)
- SMARCA4; SWI/SNF related, matrix associated, actin dependent regulator of chromatin, subfamily a, member 4 (GeneID 6597)
- SMARCB1; SWI/SNF related, matrix associated, actin dependent regulator of chromatin, subfamily b, member 1 (GeneID 6598)
- SMARCC1; SWI/SNF related, matrix associated, actin dependent regulator of chromatin subfamily c member 1 (GeneID 6599)
- SMARCC2; SWI/SNF related, matrix associated, actin dependent regulator of chromatin subfamily c member 2 (GeneID 6601)
- SMARCD1; SWI/SNF related, matrix associated, actin dependent regulator of chromatin, subfamily d, member 1 (GeneID 6602)
- SMARCD2; SWI/SNF related, matrix associated, actin dependent regulator of chromatin, subfamily d, member 2 (GeneID 6603)
- SMARCD3; SWI/SNF related, matrix associated, actin dependent regulator of chromatin, subfamily d, member 3 (GeneID 6604)
- SMARCE1; SWI/SNF related, matrix associated, actin dependent regulator of chromatin, subfamily e, member 1 (GeneID 6605)
- ACTG1; actin gamma 1 (GeneID 71)
- DPF3; double PHD fingers 3 (GeneID 8110)
- DPF1; double PHD fingers 1 (GeneID 8193)
- ARID1A; AT-rich interaction domain 1A (GeneID 8289)
- ACTL6A; actin like 6A (GeneID 86)
- PPARG; peroxisome proliferator activated receptor gamma (GeneID 5468)
- UCP1; uncoupling protein 1 (GeneID 7350)

This network is ADRB3-UCP1 signaling pathway.
KEGG network element N01688, Homo sapiens
Type: Reference

Network maps:
- Thermogenesis (nt06529)

Pathways:
- Thermogenesis (hsa04714)

References:
- Abe Y et al. JMJD1A is a signal-sensing scaffold that regulates acute chromatin dynamics via SWI/SNF association for thermogenesis. Nat Commun 6:7052 (2015) doi:10.1038/ncomms8052
- Inagaki T. Histone demethylases regulate adipocyte thermogenesis. Diabetol Int 9:215-223 (2018) doi:10.1007/s13340-018-0366-y
